Organism: Bos taurus
Type: enzyme
EC: 3.1.3.5, 3.1.3.99, 2.7.1.77
General function: Involved in 5'-nucleotidase activity
Specific function: May have a critical role in the maintenance of a constant composition of intracellular purine/pyrimidine nucleotides in cooperation with other nucleotidases. Preferentially hydrolyzes inosine 5'-monophosphate (IMP) and other purine nucleotides.

## Reactions
2'-Deoxyguanosine 5'-monophosphate + Water <=> Deoxyguanosine + Hydrogen phosphate
Guanosine monophosphate + Water => Guanosine + Hydrogen phosphate
Xanthylic acid + Water => Xanthosine + Hydrogen phosphate
Inosinic acid + Water => Inosine + Hydrogen phosphate
Deoxyadenosine monophosphate + Water <=> Deoxyadenosine + Hydrogen phosphate
Nicotinamide riboside + Hydrogen phosphate => Nicotinamide ribotide + Water
Nicotinic acid mononucleotide + Water => Nicotinate D-ribonucleoside + Hydrogen phosphate
Uridine 5'-monophosphate + Water => Uridine + Hydrogen phosphate
dCMP + Water => Deoxycytidine + Hydrogen phosphate
5-Thymidylic acid + Water => Thymidine + Hydrogen phosphate

## Associated metabolites
Guanosine; Magnesium; Phosphate

## Pathways
Nicotinate and Nicotinamide Metabolism (SMP0087241); Purine Metabolism (SMP0087239); Pyrimidine Metabolism (SMP0087247)

Protein: Cytosolic purine 5'-nucleotidase (gene NT5C2, UniProt O46411, BMDBP00149)